# D-Glucarate and D-Galactarate Degradation (SMP0000816, PW000795)

Organism: Escherichia coli
Category: Metabolite Pathway / Metabolic

## Summary
Galactarate is a naturally occurring dicarboxylic acid analog of D-galactose. E. coli can use both diacid sugars galactarate and D-glucarate as the sole source of carbon for growth. The initial step in the degradation of galactarate is its dehydration to 5-dehydro-4-deoxy-D-glucarate(2--) by galactarate dehydratase. Glucaric acid can also be dehydrated by a glucarate dehydratase resulting in water and 5-dehydro-4-deoxy-D-glucarate(2--). The 5-dehydro-4-deoxy-D-glucarate(2--) is then metabolized by a alpha-dehydro-beta-deoxy-D-glucarate aldolase resulting in pyruvic acid and a tartonate semialdehyde. Pyruvic acid interacts with coenzyme A through a NAD driven Pyruvate dehydrogenase complex resulting in a carbon dioxide, an NADH and an acetyl-CoA. The tartronate semialdehyde interacts with a hydrogen ion through a NADPH driven tartronate semialdehyde reductase resulting in a NADP and a glyceric acid. The glyceric acid is phosphorylated by an ATP-driven glycerate kinase 2 resulting in an ADP, a hydrogen ion and a 2-phosphoglyceric acid. The latter compound is dehydrated by an enolase resulting in the release of water and a phosphoenolpyruvic acid. The phosphoenolpyruvic acid interacts with a hydrogen ion through an ADP driven pyruvate kinase resulting in an ATP and a pyruvic acid. The pyruvic acid then interacts with water and an ATP through a phosphoenolpyruvate synthetase resulting in the release of a hydrogen ion, a phosphate, an AMP and a Phosphoenolpyruvic acid.

## Proteins
Pyruvate kinase I (pykF, P0AD61); Enolase (eno, P0A6P9); Glucarate dehydratase (gudD, P0AES2); Pyruvate kinase II (pykA, P21599); D-galactarate dehydratase (garD, P39829); 2-hydroxy-3-oxopropionate reductase (garR, P0ABQ2); Probable glucarate transporter (gudP, Q46916); Phosphoenolpyruvate synthase (ppsA, P23538); Glycerate kinase 2 (garK, P23524); 5-keto-4-deoxy-D-glucarate aldolase (garL, P23522)

## Metabolites
2-Dehydro-3-deoxy-D-glucarate; 2-Phosphoglyceric acid; 5-dehydro-4-deoxy-D-glucarate(2−); Acetyl-CoA; Adenosine diphosphate; Adenosine monophosphate; Adenosine triphosphate; Carbon dioxide; Coenzyme A; D-Glucaric acid; Galactaric acid; Glyceric acid; Hydrogen Ion; NAD; NADH; NADP; NADPH; Phosphate; Phosphoenolpyruvic acid; Pyruvic acid; Tartronate semialdehyde; Water

## Reactions and transport
1. Transport: D-Glucaric acid [Periplasmic Space] => D-Glucaric acid [Cytosol]; transporter: Probable glucarate transporter (gudP)
2. D-Glucaric acid => Water + 2-Dehydro-3-deoxy-D-glucarate; catalysed by Glucarate dehydratase (gudD)
3. D-Glucaric acid => Water + 5-dehydro-4-deoxy-D-glucarate(2−); catalysed by Glucarate dehydratase (gudD); EC 4.2.1.40
4. 5-dehydro-4-deoxy-D-glucarate(2−) => Tartronate semialdehyde + Pyruvic acid; catalysed by 5-keto-4-deoxy-D-glucarate aldolase (garL); EC 4.1.2.20
5. Water + Pyruvic acid + Adenosine triphosphate => 2 Hydrogen Ion + Adenosine monophosphate + Phosphate + Phosphoenolpyruvic acid; catalysed by phosphoenolpyruvate synthetase (ppsA)
6. Adenosine diphosphate + Hydrogen Ion + Phosphoenolpyruvic acid => Pyruvic acid + Adenosine triphosphate; catalysed by pyruvate kinase (pykA, pykF); EC 2.7.1.40
7. Coenzyme A + Pyruvic acid + NAD => NADH + Carbon dioxide + Acetyl-CoA; catalysed by Pyruvate dehydrogenase complex; EC 1.2.4.1
8. Tartronate semialdehyde + Hydrogen Ion + NADPH => NADP + Glyceric acid; catalysed by 2-hydroxy-3-oxopropionate reductase (garR)
9. Glyceric acid + Adenosine triphosphate => 2-Phosphoglyceric acid + Adenosine diphosphate + Hydrogen Ion; catalysed by Glycerate kinase 2 (garK); EC 2.7.1.165
10. 2-Phosphoglyceric acid <=> Water + Phosphoenolpyruvic acid; catalysed by enolase (eno)
11. Transport: Galactaric acid [Periplasmic Space] => Galactaric acid [Cytosol]; transporter: Probable glucarate transporter (gudP)
12. Galactaric acid => Water + 5-dehydro-4-deoxy-D-glucarate(2−); catalysed by D-galactarate dehydratase (garD); EC 4.2.1.42

## Linked pathways
TCA Cycle (SMP0000802) via Acetyl-CoA

## References
PMID 10393309, PMID 4285952, PMID 9772162, PMID 10921867, PMID 10762278, PMID 10978349, PMID 4887503, PMID 18754683, PMID 6999115, PMID 9278503, PMID 16738553, PMID 2407727, PMID 9205837, PMID 1705543, PMID 4942326, PMID 2513001, PMID 16516921, PMID 2674937, PMID 9023191, PMID 9097039